Organism: Homo sapiens
Source: TCDB, family

Members (3):
1. KCNE3, KCNE5, Q6FHJ6

Category: Slow Voltage-gated K+ Channel Accessory Protein (MinK)